OptFlux repository model iCyj826: Inositol phosphate metabolism
Organism: an organism that the file does not name
3 reactions and 2 genes.
The model file names no subsystems; reactions are grouped by the subsystem or pathway that their identifiers have in BiGG, VMH, KEGG or MetaCyc, so a group may be only a fragment of its pathway.

reaction | equation | compartment | EC | gene rule | PMID
myo-Inositol 4-phosphate phosphahydrolase | H2O + Inositol 4-phosphate -> H+ + Phosphate + L-Inositol | cytosol | 3.1.3.25 | Cyan7822_1058 | -
myo-Inositol 1-phosphate phosphahydrolase | H2O + Inositol 1-phosphate <-> H+ + Phosphate + L-Inositol | cytosol | 3.1.3.25 | Cyan7822_1058 | -
myo-Inositol-hexakisphosphate 3-phosphohydrolase | H2O + Phytate -> H+ + Phosphate + Inositol 1,2,4,5,6-pentakisphosphate | cytosol | 3.1.3.8 | Cyan7822_4445 | -

Genes: Cyan7822_1058, Cyan7822_4445